IL15 (interleukin 15)
Signalling relations curated in SPIKE. Organism: Homo sapiens.

- Upstream: NFkB activates (+) IL15 by transcription regulation [Washizu 1998, PMID 9601937]
- Interacts with: IL2RG (IP) [PMID 16189514]; IL2RB (IP) [PMID 16189514]; IL15RA (Y2H) [PMID 17145710]